Replicatively senescent human fibroblasts reveal a distinct intracellular metabolic profile with alterations in NAD+ and nicotinamide metabolism
Replicatively senescent human fibroblasts reveal a distinct intracellular metabolic profile with alterations in NAD+ and nicotinamide metabolism. Emma L. James, et al. Sci Rep. 2016;6:38489. PMC5141431, F4

The figure is adapted from ref. and summarises the key features of both the de novo pathway whereby tryptophan is metabolised to kynurenine and in the presence of the appropriate enzymes to NAD+ and the salvage pathway whereby NAD+ is maintained by the metabolism of the two vitamin B3 forms (nicotinate and nicotinamide). Detected elevated metabolites are shown in red, depleted metabolites in green, unchanged metabolites in orange and undetectable/undetected metabolites in light blue. Key enzymes are shown in blue. Abbreviations: TDO, Tryptophan 2,3-dioxygenase; AFD, Arylformamidase; KAT, Kynurenine amino transferase; KMO, Kynurenine 3-monooxygenase; QPRT, Quinolate phosphoribosyltransferase; NAPT, Nicotinate phosphoribosyltransferase; NNAT, nicotinate-nucleotide adenylyltransferase; NADS, NAD synthetase; NMNAT, NMN adenylyltransferase; NRK, Nicotinamide riboside kinase; NAMPT, Nicotinamide phosphoribosyltransferase; NNMT, Nictotinate N-methyltransferase; NR, Nicotinamide riboside; NMN, Nicotinamide mononucleotide; NAAD+, nicotinate adenine dinucleotide; SIRTs, sirtuins. The hatched line delineates the plasma membrane of the cell.

Text mining of the figure suggests these Homo sapiens genes: QPRT, NAMPT, NRK, NNMT
Text mining of the figure suggests these Mus musculus genes: Qprt, Nampt, Nrk, nr, Nnmt
